Organism: Mus musculus
Source: miRTarBase
Content: experimentally tested microRNA to target interactions; genes are those of the organism named

Repressed targets with strong evidence (5):
- Irf5 (interferon regulatory factor 5): Luciferase reporter assay; PMID 27825654
- Nfkb1 (nuclear factor of kappa light polypeptide gene enhancer in B cells 1, p105): Immunohistochemistry, Microarray, Western blot; PMID 23813877
- Notch1 (notch 1): Luciferase reporter assay; PMID 26199426
- Sirt1 (sirtuin 1): Luciferase reporter assay, Microarray, qRT-PCR, Western blot (site tagtcaaatgaaactagttcttagttattt); PMID 24009212
- Smad4 (SMAD family member 4): Luciferase reporter assay, qRT-PCR; PMID 27941605

Weak evidence from HITS-CLIP, PMID 19536157 (1):
- Camk2a (calcium/calmodulin-dependent protein kinase II alpha)

Weak evidence from HITS-CLIP, PMID 21258322 (2):
Slc47a1 Gpr157

Weak evidence from HITS-CLIP, PMID 23142080 (4):
Ndor1, Tnni1, Sgk3, Rsad2

Weak evidence from HITS-CLIP, PMID 25083871 (3):
Cd93, Mllt3, Nrp2

microRNA: mmu-miR-146b-5p
